UMP biosynthesis via de novo pathway in Mycolicibacterium paratuberculosis (strain ATCC BAA-968 / K-10) (Mycobacterium paratuberculosis)

Class: Pyrimidine metabolism

Sub-pathway: (S)-dihydroorotate from bicarbonate
Step 1 of 3: Carbamoyl phosphate synthase small chain, gene carA (MAP_1118), UniProt Q741H2, EC 6.3.5.5
  hydrogencarbonate + L-glutamine + 2 ATP + H2O = carbamoyl phosphate + L-glutamate + 2 ADP + phosphate + 2 H(+) [RHEA:18633]
  L-glutamine + H2O = L-glutamate + NH4(+) [RHEA:15889]
  Function: Small subunit of the glutamine-dependent carbamoyl phosphate synthetase (CPSase). CPSase catalyzes the formation of carbamoyl phosphate from the ammonia moiety of glutamine, carbonate, and phosphate donated by ATP, constituting the first step of 2 biosynthetic pathways, one leading to arginine and/or urea and the other to pyrimidine nucleotides. The small subunit (glutamine amidotransferase) binds and cleaves glutamine to supply the large subunit with the substrate ammonia.
  Evidence for the pathway: by sequence model
Step 2 of 3: Aspartate carbamoyltransferase catalytic subunit, gene pyrB (MAP_1115), UniProt Q741H5, EC 2.1.3.2
  carbamoyl phosphate + L-aspartate = N-carbamoyl-L-aspartate + phosphate + H(+) [RHEA:20013]
  Evidence for the pathway: by sequence model

Sub-pathway: orotate from (S)-dihydroorotate (quinone route)
Step 1 of 1: Dihydroorotate dehydrogenase (quinone), gene pyrD (MAP_1883), UniProt Q73YS2, EC 1.3.5.2
  (S)-dihydroorotate + a quinone = orotate + a quinol [RHEA:30187]
  Cofactors: FMN
  Location: Cell membrane; Peripheral membrane protein
  Evidence for the pathway: by sequence model

Sub-pathway: UMP from orotate
Step 2 of 2: Orotidine 5'-phosphate decarboxylase, gene pyrF (MAP_1120), UniProt Q741H0, EC 4.1.1.23
  orotidine 5'-phosphate + H(+) = UMP + CO2 [RHEA:11596]
  Evidence for the pathway: by sequence model
